3-(1-azepanylsulfonyl)-N-(3-bromphenyl)benzamide
Homo sapiens, Comparative Toxicogenomics Database, MeSH C000603971

Effects on cell and tissue processes:
- 3-(1-azepanylsulfonyl)-N-(3-bromphenyl)benzamide results in increased negative regulation of midbrain dopaminergic neuron differentiation, in Mesencephalon, Dopaminergic Neurons, Cell Line (PMID 28478325)
